Equation: (2E,6E)-farnesyl diphosphate = sibirene + diphosphate
Participants:
- (2E,6E)-farnesyl diphosphate [2-trans,6-trans-farnesyl diphosphate(3−)]: CHEBI:175763; formula C15H25O7P2, charge -3; SMILES CC(C)=CCC/C(C)=C/CC/C(C)=C/COP(=O)([O-])OP(=O)([O-])[O-]
- sibirene: CHEBI:49231; formula C15H24, charge 0; SMILES C=C1CCCC2(C)CCC(C(C)C)=CC12
- diphosphate [diphosphate(3−)]: CHEBI:33019; formula HO7P2, charge -3; SMILES O=P([O-])([O-])OP(=O)([O-])O
Reaction SMILES (left to right): CC(C)=CCC/C(C)=C/CC/C(C)=C/COP(=O)([O-])OP(=O)([O-])[O-]>>C=C1CCCC2(C)CCC(C(C)C)=CC12.O=P([O-])([O-])OP(=O)([O-])O
Status: approved, chemically balanced.

Enzymes curated in Swiss-Prot (1 proteins, 1 organisms):
- Abies grandis (Grand fir) (Pinus grandis): ag5 (O64405; experimental; PMID:9442047)

Literature: PMID:9442047

Enzyme classification: EC 4.2.3.56, gamma-humulene synthase
Cross-references: MetaCyc RXN-8542
Rhea entry RHEA:25460.
